Chorismate biosynthesis in Streptococcus pyogenes serotype M4 (strain MGAS10750)

Class: Metabolic intermediate biosynthesis

Sub-pathway: chorismate from D-erythrose 4-phosphate and phosphoenolpyruvate
Step 3 of 7: 3-dehydroquinate dehydratase, gene aroD (MGAS10750_Spy0711), UniProt Q1J7B3, EC 4.2.1.10
  3-dehydroquinate = 3-dehydroshikimate + H2O [RHEA:21096]
  Evidence for the pathway: by sequence model
Step 4 of 7: Shikimate dehydrogenase (NADP(+)), gene aroE (MGAS10750_Spy1412), UniProt Q1J5M4, EC 1.1.1.25
  shikimate + NADP(+) = 3-dehydroshikimate + NADPH + H(+) [RHEA:17737]
  Evidence for the pathway: by sequence model
Step 5 of 7: Shikimate kinase, gene aroK (MGAS10750_Spy1199), UniProt Q1J634, EC 2.7.1.71
  shikimate + ATP = 3-phosphoshikimate + ADP + H(+) [RHEA:13121]
  Cofactors: Mg(2+)
  Location: Cytoplasm
  Evidence for the pathway: by sequence model
Step 6 of 7: 3-phosphoshikimate 1-carboxyvinyltransferase, gene aroA (MGAS10750_Spy1200), UniProt Q1J633, EC 2.5.1.19
  3-phosphoshikimate + phosphoenolpyruvate => 5-O-(1-carboxyvinyl)-3-phosphoshikimate + phosphate [RHEA:21256]
  Location: Cytoplasm
  Evidence for the pathway: by sequence model
Step 7 of 7: Chorismate synthase, gene aroC (MGAS10750_Spy0712), UniProt Q1J7B2, EC 4.2.3.5
  5-O-(1-carboxyvinyl)-3-phosphoshikimate = chorismate + phosphate [RHEA:21020]
  Cofactors: FMNH2
  Function: Catalyzes the anti-1,4-elimination of the C-3 phosphate and the C-6 proR hydrogen from 5-enolpyruvylshikimate-3-phosphate (EPSP) to yield chorismate, which is the branch point compound that serves as the starting substrate for the three terminal pathways of aromatic amino acid biosynthesis. This reaction introduces a second double bond into the aromatic ring system.
  Evidence for the pathway: by sequence model
